# Yy1 (YY1 transcription factor)

Organism: Mus musculus
Source: TRRUST v2
Content: regulatory links found by sentence-based text mining and checked by hand

Activated targets (12):
- Lama1 (laminin, alpha 1): PMID 15220343
- Amelx (amelogenin, X-linked): PMID 16674681
- Top3a (topoisomerase (DNA) III alpha): PMID 11327713
- Zhx1 (zinc fingers and homeoboxes 1): PMID 12527199
- Pax2 (paired box 2): PMID 15013809
- Col1a1 (collagen, type I, alpha 1): PMID 11514536
- Cdkn2c (cyclin dependent kinase inhibitor 2C): PMID 22504641
- Trp53 (transformation related protein 53): PMID 8816507
- Otx2 (orthodenticle homeobox 2): PMID 17332747
- Msx2 (msh homeobox 2): PMID 11861914
- Hspa5 (heat shock protein family A (Hsp70) member 5): PMID 15899857, 16452489
- Peg3 (paternally expressed 3): PMID 18068135, 21233130

Repressed targets (8):
- Cdh1 (cadherin 1): PMID 21685935
- Egf (epidermal growth factor): PMID 9687156
- Fos (Fos proto-oncogene, AP-1 transcription factor subunit): PMID 7494244
- H2-Ea (histocompatibility 2, class II antigen E alpha): PMID 19280058
- Id4 (inhibitor of DNA binding 4): PMID 17640524
- Rgs16 (regulator of G-protein signaling 16): PMID 18046543
- Serpine1 (serine (or cysteine) peptidase inhibitor, clade E, member 1): PMID 12808092
- Tcf4 (transcription factor 4): PMID 17640524

Targets reported both ways (1):
- Ifnb1 (interferon beta 1, fibroblast): PMID 16954376

Targets, direction not stated (6):
- Tnfrsf4 (tumor necrosis factor receptor superfamily, member 4): PMID 17641042
- Trf (transferrin): PMID 8548503
- Cpox (coproporphyrinogen oxidase): PMID 9038208
- Nkx2-5 (NK2 homeobox 5): PMID 23307821
- Nr3c1 (nuclear receptor subfamily 3, group C, member 1): PMID 10030686
- Rb1 (RB transcriptional corepressor 1): PMID 15966902
